Caption: Metabolic origin and fate of GDH/ScyA and ALS/ScyB and scytonemin biosynthesis. AroG and AroB participate in the synthesis of chorismate, an intermediary that is transformed in the precursors leading to ScyA substrates, i.e. l-tryptophan and prephenate. The reaction catalysed by ScyB converting tryptophan into indole-3-pyruvate is similar to the conversion of l-glutamate into 2-oxoglutarate, catalysed by GDH (square with a solid outline). ScyA catalyses the decarboxylation of indole-3-pyruvate and p-hydroxy-phenyl-pyruvic acid (p-HPP) to form a dipeptide that serves as a scytonemin precursor. This reaction is analogous to the decarboxylation of two pyruvates by the original ALS enzyme (rectangle with a dotted outline). ScyC performs a cyclization followed by oxidation and dimerization steps that conclude with the scytonemin pathway. Enzymes in the scytonemin BGC devoted to synthesis of precursors are coloured in brown and scytonemin biosynthetic enzymes are coloured in blue.
Paper: EvoMining reveals the origin and fate of natural product biosynthetic enzymes. Nelly Sélem-Mojica, et al. Microb Genom. 2019 Dec;5(12):e000260. PMC6939163, F6
Pathway figure: Metabolic origin and fate of GDH/ScyA and ALS/ScyB and scytonemin biosynthesis
